lipid A precursors, bacterial
Homo sapiens, Comparative Toxicogenomics Database, MeSH C040142

Interactions in context:
- lipid A precursors, bacterial inhibits the reaction [lipopolysaccharide, E coli O55-B5 results in increased activity of [TLR4 protein binds to LY96 protein]] (PMID 25803856)
- lipid A precursors, bacterial inhibits the reaction [Lipopolysaccharides results in increased phosphorylation of RELA protein] (PMID 28223195)
